RHEA:37103: a 5'-end (N(2),N(2),N(7)-trimethyl 5'-triphosphoguanosine)-purine ribonucleoside in mRNA + H2O = (N(2),N(2),N(7))-trimethyl-GMP + a 5'-end diphospho-(purine-ribonucleoside) in mRNA + 2 H(+)

Left side:
- a 5'-end (N(2),N(2),N(7)-trimethyl 5'-triphosphoguanosine)-purine ribonucleoside in mRNA: GENERIC:16783; reactive part a 5'-end (N(2),N(2),N(7)-trimethyl 5'-triphosphoguanosine)-purine ribonucleoside residue (CHEBI:156462)
- H2O [water]: CHEBI:15377; formula H2O, charge 0; SMILES O
Right side:
- (N(2),N(2),N(7))-trimethyl-GMP [N2,N2,N7-trimethylguanosine 5'-phosphate(1−)]: CHEBI:74434; formula C13H19N5O8P, charge -1; SMILES CN(C)c1nc2c(c(=O)[nH]1)[n+](C)cn2[C@@H]1O[C@H](COP(=O)([O-])[O-])[C@@H](O)[C@H]1O
- a 5'-end diphospho-(purine-ribonucleoside) in mRNA: GENERIC:13929; reactive part a 5'-diphospho-(purine-ribonucleoside) residue (CHEBI:138276)
- 2 x H(+) [hydron]: CHEBI:15378; formula H, charge 1; SMILES [H+]
Reaction SMILES (left to right): *O[C@H]1[C@@H](O)[C@H](*)O[C@@H]1COP(=O)([O-])OP(=O)([O-])OP(=O)([O-])OC[C@H]1O[C@@H](N2C=[N+](C)C3=C2N=C(N(C)C)NC3=O)[C@H](O)[C@@H]1O.[H]O[H]>>CN(C)C1=NC2=C(C(=O)N1)[N+](C)=CN2[C@@H]1O[C@H](COP(=O)([O-])[O-])[C@@H](O)[C@H]1O.*O[C@H]1[C@@H](O)[C@H](*)O[C@@H]1COP(=O)([O-])OP(=O)([O-])[O-].[H+].[H+]
Status: approved, chemically balanced.
Gene Ontology function: GO:0140932 5'-(N(7)-methyl 5'-triphosphoguanosine)-[mRNA] diphosphatase activity
Specific form of: a 5'-end (N(2),N(2),N(7)-trimethyl 5'-triphosphoguanosine)-ribonucleoside in mRNA + H2O = (N(2),N(2),N(7))-trimethyl-GMP + a 5'-end diphospho-ribonucleoside in mRNA + 2 H(+) (RHEA:65384)

Literature: PMID:15383679
